MNXR205139: reaction in the MetaNetX namespace

Reaction: Phosphatidate-Ld-Pe-Pool (MNXM1563663) + ethanolamine (MNXM218) = 1,2-distearoylphosphatidylethanolamine (MNXM733922) + H2O (WATER)
Not balanced or not checked.
Compounds:
- Phosphatidate-Ld-Pe-Pool (MNXM1563663; vmhM:HC02051), C5H7O8P*2, charge 0, SMILES [*]C(=O)OCC(COP(=O)(O)O)OC([*])=O
- ethanolamine (MNXM218; chebi:57603), C2H8NO, charge 1, SMILES [NH3+]CCO
- 1,2-distearoylphosphatidylethanolamine (MNXM733922; chebi:47764), C41H82NO8P, charge 0, SMILES CCCCCCCCCCCCCCCCCC(=O)OCC(COP(=O)(O)OCCN)OC(=O)CCCCCCCCCCCCCCCCC
- H2O (WATER; mnx:WATER), H2O, charge 0, SMILES [H]O[H]

The same reaction in each source database:
- VMH HMR_0642: Water + phosphatidylethanolamine => h + Ethanolamine + Phosphatidate-Ld-Pe-Pool
